MNXR152824: Acyl-CoA dehydrogenase (hexadecanoyl-CoA)

Reaction: NADH + (2E)-hexadecenoyl-CoA + H(+) = hexadecanoyl-CoA + NAD(+)
Mass and charge balanced.
EC numbers: 1.3.1.38 (trans-2-enoyl-CoA reductase (NADPH))

The same reaction in each source database:
- BiGG ACOAD7 (Acyl-CoA dehydrogenase (hexadecanoyl-CoA)): H+ + Trans-Hexadec-2-enoyl-CoA + Nicotinamide adenine dinucleotide - reduced = Nicotinamide adenine dinucleotide + Palmitoyl-CoA (n-C16:0CoA)
- Rhea 46072: (2E)-hexadecenoyl-CoA + NADH + H(+) = hexadecanoyl-CoA + NAD(+)
- SABIO-RK 1492: NAD+ + Palmitoyl-CoA = NADH + H+ + trans-Hexadec-2-enoyl-CoA
- ModelSEED rxn05732 (acyl-CoA dehydrogenase (hexadecanoyl-CoA); ACOAD7): NAD + Palmitoyl-CoA = NADH + H+ + (2E)-Hexadecenoyl-CoA
- VMH ACOAD7i: h + Nicotinamide adenine dinucleotide - reduced + trans-Hexadec-2-enoyl-CoA => Nicotinamide adenine dinucleotide + Palmitoyl-CoA (n-C16:0CoA)
